Cellular copper homeostasis in mammals
Copper metabolism as a unique vulnerability in cancer. Vinit C. Shanbhag, et al. Biochim Biophys Acta Mol Cell Res. ;1868(2):118893-118893. PMC7779655, F1

The transport of Cu(I) (black circles) into the cytoplasm occurs via the CTR1 copper importer, which is located at the plasma membrane and within endosomal compartments. The uptake of Cu(I) via CTR1 is thought to depend on the reduction of Cu(II) to Cu(I) by members of the STEAP family of metalloreductases. The oligomerization of CTR1 and another SLC31 protein, CTR2, facilitates the cleavage of the CTR1 ectodomain by cathepsin L to enhance Cu(I) transport from endosomal compartments into the cytoplasm. Cytoplasmic Cu(I) is bound to glutathione (GSH) and can be transferred to metallochaperones for targeted trafficking to proteins. The CCS metallochaperone is required for insertion of Cu(I) into apo-SOD1 in both the cytoplasm and the mitochondrial intermembrane space. The metalation of cuproenzymes within the secretory pathway occurs via ATOX1-mediated Cu(I) delivery to the P-type ATPases, ATP7A or ATP7B, which are located in the trans-Golgi network (TGN) and facilitate Cu(I) loading into this organelle. Cu(I) transport into the mitochondrial matrix is facilitated by SLC25A3 located within the inner membrane. The metalation of COX occurs within the intermembrane space of the mitochondria and requires copper to be exported from the matrix via an unknown transporter. COX metalation and maturation requires the metallochaperones COX17, SCO1 and COX11, and other assembly / redox control factors. Protective mechanisms of Cu tolerance include sequestration by metallothioneins (MTs) as well as Cu(I)-stimulated trafficking of copper transporters, including the endocytosis and degradation of CTR1 which reduces Cu(I) import and exocytic trafficking of ATP7A and ATP7B to post-Golgi vesicles and the plasma membrane to facilitate copper export from the cell.

Candidate Homo sapiens genes, from OCR of the figure and alias matching: ATP7B, CCS, SOD1, ATP7A, ATOX1, COX19, COX11, SCO2, COX17, COA6, COX20, COA5, SLC25A3, SOD3, DBH, LOXL3, LOXL1, LOXL4, LOXL2, PAM, LOX, CP
Candidate Mus musculus genes, from OCR of the figure and alias matching: Atp7b, Ccs, Sod1, Atp7a, Atox1, Cox19, Cox11, Sco2, Cox17, Coa6, Cox20, Om, Coa5, Slc25a3, Sod3, Dbh, Loxl3, Loxl1, Loxl4, Loxl2, Pam, Lox, Cp
